Reaction: (6R)-6beta-hydroxy-1,4,5,6-tetrahydronicotinamide-adenine-dinucleotide-phosphate 6-epimerase
KEGG reaction R10281

Equation:
(6R)-6beta-Hydroxy-1,4,5,6-tetrahydronicotinamide-adenine dinucleotide phosphate <=> (6S)-6beta-Hydroxy-1,4,5,6-tetrahydronicotinamide-adenine dinucleotide phosphate

Compounds:
* (6S)-6beta-Hydroxy-1,4,5,6-tetrahydronicotinamide-adenine dinucleotide phosphate (C04899, C21H32N7O18P3)
* (6R)-6beta-Hydroxy-1,4,5,6-tetrahydronicotinamide-adenine dinucleotide phosphate (C20483)

Substrate-product pairs:
* (6S)-6beta-Hydroxy-1,4,5,6-tetrahydronicotinamide-adenine dinucleotide phosphate / (6R)-6beta-Hydroxy-1,4,5,6-tetrahydronicotinamide-adenine dinucleotide phosphate (RC03105)

Enzymes:
* NAD(P)H-hydrate epimerase (EC 5.1.99.6)

Cross-references:
* RHEA: 32230
